UMP biosynthesis via salvage pathway in Shewanella oneidensis (strain ATCC 700550 / JCM 31522 / CIP 106686 / LMG 19005 / NCIMB 14063 / MR-1)

Class: Pyrimidine metabolism

Sub-pathway: UMP from uracil
Step 1 of 1: Uracil phosphoribosyltransferase, gene upp (SO_2759), UniProt Q8EDI9, EC 2.4.2.9
  UMP + diphosphate = 5-phospho-alpha-D-ribose 1-diphosphate + uracil [RHEA:13017]
  Cofactors: Mg(2+)
  Regulation: Allosterically activated by GTP.
  Function: Catalyzes the conversion of uracil and 5-phospho-alpha-D-ribose 1-diphosphate (PRPP) to UMP and diphosphate.
  Evidence for the pathway: by sequence model

Sub-pathway: UMP from uridine
Step 1 of 1: Uridine kinase, gene udk (SO_2617), UniProt Q8EDX4, EC 2.7.1.48
  uridine + ATP = UMP + ADP + H(+) [RHEA:16825]
  cytidine + ATP = CMP + ADP + H(+) [RHEA:24674]
  Location: Cytoplasm
  Evidence for the pathway: by sequence model
